Increase,  impairment of cuticle sclerotization
Key event 2054, AOP-Wiki

Level of organisation: Individual
Upstream events: Increase, Defects in tanning of new cuticle
Downstream events: Increase, Incomplete ecdysis

Part of:
- Doda decarboxylase leading to mortality (AOP 466, as key event)